Of DEK proto-oncogene as a prognostic biomarker for colorectal cancer: An evidence-based review
Potential of DEK proto-oncogene as a prognostic biomarker for colorectal cancer: An evidence-based review. Muhammad Habiburrahman, et al. Mol Clin Oncol. 2022 Jul;17(1):117. PMC9204329, F1

Schematic summary of the mechanisms and roles of DEK in tumorigenesis and pathogenesis of CRC. DEK can activate the Wnt/β-catenin pathway, inducing cancer cell proliferation and invasion. Colocalization of p65 with DEK activates NF-κB, causing the anti-apoptotic effect of c-IAP2 and pro-metastatic effect of IL-8. DEK also induces p53 (,,). BAX, Bcl-2-associated X protein; c-IAP2, cellular inhibitors of apoptosis protein-2; IL-8, interleukin-8; NF-κB, nuclear factor κB; Wnt, wingless-related integration site.

Candidate Homo sapiens genes, from OCR of the figure and alias matching: DEK, CTNNB1, BAX
Candidate Mus musculus genes, from OCR of the figure and alias matching: Dek, Ctnnb1, Iap2, Bax
